Ace2 (angiotensin converting enzyme 2)
Mus musculus, PhosphoSitePlus regulatory sites

Protein type: EC 3.4.17.23; Membrane protein, integral; Protease
UniProt: Q8R0I0

Modified sites with a known effect (2):
- S680 phosphorylation: SDLKPRVsFYFFVTS | domain Collectrin | function: protein stabilization | PMID 29570986; 32755395
- K788 ubiquitylation: YDSMDIGkGESNAGF | function: protein degradation | PMID 32755395
